Type: protein
Organism: Homo sapiens

Curated causal relations that act on it:
- RNF31 (E3 ubiquitin-protein ligase RNF31) up-regulates the activity of [this protein] by polyubiquitination.
  Evidence (PMID 32122970; Homo sapiens, HaCaT II-4 cell): HOIP forms a constitutive interaction with [this protein] and mediates the linear ubiquitination of the CARD pro-domain. Upon engagement of apoptosis, [this protein] and caspase-8 cleave HOIP at Asp-348 and Asp-387, limiting the ability of LUBAC to ubiquitinate substrates.
- VX-765 (chemical) down-regulates [this protein] by chemical inhibition.
  Evidence (Other; Homo sapiens; Selleck)

Regulated entity: CASP1
Identifier: P29466
Protein name: Caspase-1